MNXR191219: D-galactose:NADP+ 1-oxidoreductase

Reaction: D-galactose (MNXM1108176) + NADP(+) (MNXM5) = H(+) (MNXM1) + D-galactono-1,4-lactone (MNXM3005) + NADPH (MNXM738702)
Mass and charge balanced.
Compounds:
- D-galactose (MNXM1108176; chebi:4139), C6H12O6, charge 0, SMILES OC[C@H]1OC(O)[C@H](O)[C@@H](O)[C@H]1O
- NADP(+) (MNXM5; chebi:58349), C21H25N7O17P3, charge -3, SMILES NC(=O)C1=CC=C[N+]([C@@H]2O[C@H](COP(=O)([O-])OP(=O)([O-])OC[C@H]3O[C@@H](N4C=NC5=C4N=CN=C5N)[C@H](OP(=O)([O-])[O-])[C@@H]3O)[C@@H](O)[C@H]2O)=C1
- H(+) (MNXM1; mnx:PROTON), H, charge 1, SMILES [H+]
- D-galactono-1,4-lactone (MNXM3005; chebi:15895), C6H10O6, charge 0, SMILES O=C1O[C@@H]([C@H](O)CO)[C@H](O)[C@H]1O
- NADPH (MNXM738702; chebi:57783), C21H26N7O17P3, charge -4, SMILES NC(=O)C1=CN([C@@H]2O[C@H](COP(=O)([O-])OP(=O)([O-])OC[C@H]3O[C@@H](N4C=NC5=C4N=CN=C5N)[C@H](OP(=O)([O-])[O-])[C@@H]3O)[C@@H](O)[C@H]2O)C=CC1
EC numbers: 1.1.1.120 (galactose 1-dehydrogenase (NADP(+))); 1.1.1.179 (D-xylose 1-dehydrogenase (NADP(+), D-xylono-1,5-lactone-forming)); 1.1.1.376 (L-arabinose 1-dehydrogenase [NAD(P)(+)]); 1.1.1.48 (D-galactose 1-dehydrogenase)

The same reaction in each source database:
- KEGG R01097 (D-galactose:NADP+ 1-oxidoreductase): D-Galactose + NADP+ <=> D-Galactono-1,4-lactone + NADPH + H+
- SABIO-RK 1359: NADP+ + D-Galactose = H+ + NADPH + D-Galactono-1,4-lactone
- ModelSEED rxn00813 (D-Galactose:NADP+ 1-oxidoreductase; R01097): NADP + Galactose = NADPH + H+ + D-Galactono-1,4-lactone
